hsa-miR-6809-5p
Homo sapiens, miRTarBase

Content: experimentally tested microRNA to target interactions; genes are those of the organism named

Weak evidence from HITS-CLIP, PMID 19536157 (3):
MCMBP, FAM193A, DPYSL5

Weak evidence from HITS-CLIP, PMID 23313552 (4):
JARID2, LMBR1L, STK4, TMEM248

Weak evidence from HITS-CLIP, PMID 23824327 (9):
- EIF2S3 (eukaryotic translation initiation factor 2 subunit gamma)
- PPM1L (protein phosphatase, Mg2+/Mn2+ dependent 1L)
- FAM186A (family with sequence similarity 186 member A)
- RPL27A (ribosomal protein L27a)
- SLC44A1 (solute carrier family 44 member 1)
- LILRA2 (leukocyte immunoglobulin like receptor A2)
- APLF (aprataxin and PNKP like factor)
- KLHL27 (kelch like family member 27)
- CRCP (CGRP receptor component)

Weak evidence from HITS-CLIP, PMID 27418678 (2):
IL40, TMEM182

Weak evidence from PAR-CLIP, PMID 20371350 (6):
ACVR2A AFG1L CCNT1 DCAF7 HMGB1 QSER1

Weak evidence from PAR-CLIP, PMID 21572407 (8):
- C19orf12 (chromosome 19 open reading frame 12)
- CCDC127 (coiled-coil domain containing 127)
- ECHDC1 (ethylmalonyl-CoA decarboxylase 1)
- LAPTM4A (lysosomal protein transmembrane 4 alpha)
- SESN2 (sestrin 2)
- SYDE2 (synapse defective Rho GTPase homolog 2)
- ZIK1 (zinc finger protein interacting with K protein 1)
- ZNF678 (zinc finger protein 678)

Weak evidence from PAR-CLIP, PMID 22012620 (6):
MTFR1L NSD1 CAPN1 SPPL3 SNX24 BLCAP

Weak evidence from PAR-CLIP, PMID 22291592 (1):
NKD2

Weak evidence from PAR-CLIP, PMID 23446348 (10):
FAM241A FLOT1 GPR137C KLHL15 MAPRE1 PARP1 PUM1 RAB32 SULT1B1 TXNIP

Weak evidence from PAR-CLIP, PMID 23592263 (21):
HMGA1, DCX, TACC2, AKIRIN1, PHF12, RAPGEF1, RNASEK, LDOC1, NPTXR, SNRNP27, DNM2, FOXC1, ZDHHC6, HMGXB4, THEM6, CLASP1, KRT80, VGLL4, PCSK4, ASB6, SNAP23

Weak evidence from PAR-CLIP, PMID 24398324 (2):
- ANKRD11 (ankyrin repeat domain 11)
- PARD6B (par-6 family cell polarity regulator beta)

Weak evidence from PAR-CLIP, PMID 26701625 (22):
- FNDC9 (fibronectin type III domain containing 9)
- E2F6 (E2F transcription factor 6)
- PHC2 (polyhomeotic homolog 2)
- PRRC2B (proline rich coiled-coil 2B)
- SERTAD2 (SERTA domain containing 2)
- RAB5B (RAB5B, member RAS oncogene family)
- AP2B1 (adaptor related protein complex 2 subunit beta 1)
- NPM1 (nucleophosmin 1)
- KLHDC10 (kelch domain containing 10)
- CASKIN2 (CASK interacting protein 2)
- MRPL34 (mitochondrial ribosomal protein L34)
- CBX6 (chromobox 6)
- CLDND1 (claudin domain containing 1)
- NFE2L1 (NFE2 like bZIP transcription factor 1)
- NFIC (nuclear factor I C)
- RPL7L1 (ribosomal protein L7 like 1)
- SETD5 (SET domain containing 5)
- EFNB1 (ephrin B1)
- UBTF (upstream binding transcription factor)
- TRAF7 (TNF receptor associated factor 7)
- PPP2R2A (protein phosphatase 2 regulatory subunit Balpha)
- RBPJ (recombination signal binding protein for immunoglobulin kappa J region)

Weak evidence from PAR-CLIP, PMID 27292025 (8):
ATP6V1E1, DCPH1, JAGN1, LIN54, PLAGL2, PSD, RPL23A, SBK1
